# Carcinoma in situ of esophagus
Organism: Homo sapiens
Source: DisGeNet, disease

Members (6):
1. DCC, EGFR, LZTS1, RNF6, TGFBR2, WWOX